EC 2.7.1.216: farnesol kinase

Class: Transferases (EC 2.-.-.-) > Transferring phosphorus-containing groups (EC 2.7.-.-) > Phosphotransferases with an alcohol group as acceptor (EC 2.7.1.-)
Reaction catalysed:
- (2E,6E)-farnesol + CTP = (2E,6E)-farnesyl phosphate + CDP + H(+)
Rhea reactions: (2E,6E)-farnesol + CTP = (2E,6E)-farnesyl phosphate + CDP + H(+) (RHEA:51680); (2E,6E)-farnesol + ATP = (2E,6E)-farnesyl phosphate + ADP + H(+) (RHEA:61656); (2E)-geraniol + ATP = (2E)-geranyl phosphate + ADP + H(+) (RHEA:61660); (2E,6E,10E)-geranylgeraniol + ATP = (2E,6E,10E)-geranylgeranyl phosphate + ADP + H(+) (RHEA:61664)
Comments:
- The enzyme, found in plants and animals, can also use other nucleotide triphosphates as phosphate donor, albeit less efficiently.
- The plant enzyme can also use geraniol and geranylgeraniol as substrates with lower activity, but not farnesyl phosphate (cf. EC 2.7.4.32).

Swiss-Prot proteins (1 in 1 organisms):
- Arabidopsis thaliana (Mouse-ear cress): FOLK (Q67ZM7)
